3-hydroxy-5-methyl-O-methyltyrosine (cpd33359) in ModelSEED biochemistry

formula C11H15NO4, charge 0, mass 225.244; SMILES COc1c(C)cc(C[C@H]([NH3+])C(=O)[O-])cc1O; InChIKey WCPBEUSWIVLNSK-QMMMGPOBSA-N

Synonyms: (2S)-2-azaniumyl-3-(3-hydroxy-4-methoxy-5-methylphenyl)propanoate; 3-OH-5-Me-OMe-Tyr; 3-hydroxy-4-methoxy-5-methyl-L-phenylalanine zwitterion; 3-hydroxy-4-methoxy-5-methylphenylalanine zwitterion; 3-hydroxy-5-methyl-O-methyltyrosine zwitterion; 3-hydroxy-O,5-dimethyltyrosine zwitterion; 4O,5-dimethyl,3-hydroxy L-tyrosine; 4O,5-dimethyl-3-hydroxy-L-tyrosine zwitterion

MetaCyc CPD-18029; ChEBI 87846

Formed in:
- S-Adenosyl-L-methionine + 3-Hydroxy-5-methyl-L-tyrosine <=> S-Adenosyl-homocysteine + H+ + 3-hydroxy-5-methyl-O-methyltyrosine (rxn43640, EC 2.1.1.M6)
Consumed in:
- ATP + ACP + 3-hydroxy-5-methyl-O-methyltyrosine <=> PPi + AMP + 3O-4-dimethyl-5-OH-L-tyr-SfmC (rxn43188)